Pathway figure: Simplified model for the role of COP1 in abscisic acid (ABA)‐regulated stomatal closure in Arabidopsis
Paper: COP1 promotes ABA‐induced stomatal closure by modulating the abundance of ABI/HAB and AHG3 phosphatases. Qingbin Chen, et al. New Phytol. 2021 Feb;229(4):2035-2049. PMC7898331, F7
Possible Homo sapiens genes, matched automatically to the figure's text: COP1, RPN1

Caption: A simplified model for the role of COP1 in abscisic acid (ABA)‐regulated stomatal closure in Arabidopsis. The clade A PP2Cs act as negative regulators of stomatal closure mainly by inhibiting the activity of OST1. Recruitment of the clade A PP2Cs by the ABA‐PYR/PYL/RCAR receptor pathway leads to de‐repression of OST1 and stomatal closure (right‐hand pathway in the model schematic depicted in the figure). COP1‐mediated ubiquitination and subsequent degradation of the clade A PP2Cs increases free OST1, leading to stomatal closure (left‐hand pathway). Abscisic acid can potentiate the effect of the COP1‐PP2Cs regulatory module. The ABA‐promoted degradation of ABI1 and AHG3 by COP1 is partly dependent on PYLs.
